L-valine degradation I (VALDEG-PWY)

Organism: Pseudomonas aeruginosa PAO1
Source: PAMDB

Proteins:
3-hydroxyisobutyrate dehydrogenase (mmsB, PA3569); methylmalonate-semialdehyde dehydrogenase (mmsA, PA3570); probable 3-hydroxyisobutyrate dehydrogenase (PA0743); probable 3-hydroxyisobutyrate dehydrogenase (PA3312); probable 3-hydroxyisobutyrate dehydrogenase (PA1576)

Metabolites:
Hydrogen ion; FAD; Water; NADH; NAD+; FADH2; coenzyme A; Carbon dioxide; propanoyl-CoA; Hydrogen carbonate; isobutanoyl-CoA; L-Valine; methylacrylyl-CoA; alpha-Ketoglutarate; L-glutamate; 3-methyl-2-oxobutanoate; (S)-3-hydroxy-isobutanoate; (S)-3-hydroxy-isobutanoyl-CoA; (S)-b-aminoisobutyric acid; (S)-methylmalonate-semialdehyde